Curated chemical-gene interactions, Comparative Toxicogenomics Database
Organism: Rattus norvegicus

Interactions in context:
- [AKR1C14 protein co-treated with NADP co-treated with quinone] results in increased reduction of and affects the activity of the compound (PMID 21910479)

Effects on cell and tissue processes:
- [the compound binds to and results in decreased activity of ESR2 protein] inhibits the reaction [amurensin G affects vasodilation], in Aorta, Thoracic (PMID 22982565)

Compound: Chrysenes (MeSH D002911)
